Reaction: D-galactose + Lactosylceramide = Globotriaosylceramide + H2O
Not balanced or not checked.

The same reaction in each source database:
- KEGG: H2O + Globotriaosylceramide <=> D-Galactose + Lactosylceramide

Names: alpha-galactosidase
EC numbers: 3.2.1.22 (alpha-galactosidase)
Source identifiers: KEGG R05961
MetaNetX MNXR148269
